# yolD-uvrX

Organism: Bacillus subtilis 168
Source: DBTBS 4.1

Genes
Genes Synonyms Direction Genome position Function COG ID
yolD
- 2271650..2271982

 
uvrX yolE - 2270407..2271657 COG0389L

Operon evidence: Genome analysis
Reference: Au N, et al. (2005)

Promoters

Binding factor Regulation Location Absolute position Binding seq.(cis-element) Experimental evidence
LexA Negative ND 2272041..2272064 TACATCGAACTTTTGTTCTGGTTT Au N, et al. (2005): GS
LexA Negative ND 2272011..2272034 AATGAAGAACGTTTGTTCTGTTAA Au N, et al. (2005): GS

Terminator

No Data
